FLI1: pathway-derived functional interactions
Reactome functional interaction network. Organism: Homo sapiens.

- FLI1 acts on [expression control] ANPEP, BARD1, CCND1, CCND2, CCND3, CDKN1A, FOS, GATA1, GP6, HMOX1, ID2, IGFBP3, ITGA2B, LYL1, MMP2, MMP3, MMP9, MPL, NR5A1, PDGFC, PDGFRB, POLR2G, TERT, TGFBR2, TNC, TNNC1, UPP1.
- FLI1 is acted on by [expression control, same complex, shared input] GATA2, SPI1.
- FLI1 is acted on by [expression control] CTBP2, CTCF, EP300.
- FLI1 is functionally linked, without direction, to [same complex, shared input] MYB, RUNX1, TAL1.
- FLI1 is functionally linked, without direction, to [same reaction] CEBPA, LEF1.